L-glutamate degradation I

Organisms with evidence: Arabidopsis thaliana
Source: PlantCyc 17.0

Identifier: GLUTAMATE-DEG1-PWY
Pathway class: L-glutamate Degradation
References: PMID 11912240, 8643469, 9112779, 15032856, 11181711

Summary:
Plants have evolved to capture available carbon and nitrogen and to maintain the balance of the two to meet different needs of cells for carbon and nitrogen compounds. The ammonia assimilation cycle, involving glutamine synthetase and glutamate synthase, and the glutamate dehydrogenase shunt (GDH shunt) play important roles in the maintenance of carbon and nitrogen balance. The former stores extra nitrogen in the form of glutamate, the latter returns carbons in the amino acid back to carbon metabolism. Under severe carbon shortage conditions, glutamate is converted to 2-oxoglutarate via the GDH shunt. 2-oxoglutarate then enters the TCA cycle and carbon metabolism. Plants lacking the capability of operating the GDH shunt, such as the glutamate dehydrogenase null mutants, have inhibited growth, especially under stress when carbon metabolism is in intense demand[PMID 8643469]. The GDH shunt is also thought to provide a means in maintaining the internal glutamate concentration which was shown remarkably constant in Arabidopsis leaves. The only enzyme involved in the GDH shunt, glutamate dehydrogenase, is NADH-dependent and is located in the mitochondria.

Reaction steps:
1. L-glutamate + H2O + NAD+ <=> 2-oxoglutarate + ammonium + NADH + H+ (EC 1.4.1.2; GLUTAMATE-DEHYDROGENASE-RXN)
   enzyme: glutamate dehydrogenase (NADH-dependent) [Arabidopsis thaliana], encoded by AT5G18170; evidence: PMID 9112779, 8643469, 15032856, 11181711. Note: The physiological role of GDH has long been under debates. Studies have suggested that the enzyme is involved in both de-aminating and aminating directions under carbon starvation and nitrogen excess conditions, respectively. However more convincing evidence from genetic and direct biochemical studies in different plant species indicates that GDH acts in the de-aminating direction of the GDH shunt[PMID 8643469, 15032856, 11181711]. There are two GDH genes in Arabidopsis, GDH1 and GDH2 encoding the alpha- and beta-subunits, respectively. Seven hexameric isoforms of GDH have been detected which are composed of different ratios of the alpha and beta subunits. Different isoforms are distributed in different tissues under different environmental and physiological conditions. The enzyme activity of GDH is controlled in part at the transcriptional level.

Genes (1): AT5G18170
